TrlC, Flavoprotein monooxygenase (MITE MITE0000104; uniprot A0A2S1JZG6, genpept AWF83807.1)

Auxiliary enzymes: TrlD (Reductase component of flavoprotein monooxygenase TrlCD, reduces the flavin cofactor needed for enzyme catalysis)
Heterodimer TrlCD. Previously referenced retired MIBiG entry BGC0001487.

Reaction 1: hydroxylation. Catalyzes hydroxylation from 7-hydroxytropolone to 3,7-dihydroxytropolone
  O=c1c(O)ccccc1O => O=c1c(O)cccc(O)c1O
  reaction SMARTS: [#8:1]-[c:2]1[c:3][c:4][c:5][c:6][c:7](-[#8:8])[c:9]1=[O:10]>>[#8:7]-[c:6]1[c:5][c:4][c:3][c:2](-[#8:1])[c:10](=[O])[c:8]1-[#8:9]
  evidence: In vitro assay; doi:10.1039/d4sc01715c
Reaction 2: hydroxylation. Catalyzes hydroxylation from tropolone to 7-hydroxytropolone
  O=c1cccccc1O => O=c1c(O)ccccc1O [intermediate]
  reaction SMARTS: [#8:1]-[c:2]1[c:3][c:4][c:5][c:6][c:7][c:8]1=[O:9]>>[#8:1]-[c:2]1[c:3][c:4][c:5][c:6][c:7](-[#8:8])[c:9]1=[O]
  evidence: In vitro assay; doi:10.1039/d4sc01715c

References: doi:10.1039/d4sc01715c